Mpp6: innate immunity interactions
Curated in InnateDB. Organism: Mus musculus.

- Mpp6 physically interacts with Cadm3 (physical interaction). two hybrid, PMID 17074887